Serpinb9 (MGI:MGI:106603)
GO-CAM causal activity model. Organism: Mus musculus.

Annotated activities:
- Serpinb9 acts causally upstream of or within T cell mediated cytotoxicity [PMID 16618603]
- Serpinb9 acts causally upstream of or within negative regulation of T cell apoptotic process [PMID 16618603]
- Serpinb9 acts causally upstream of or within defense response to bacterium [PMID 17878334]
- Serpinb9 acts causally upstream of or within negative regulation of apoptotic process [PMID 15454490]
- Serpinb9 acts causally upstream of or within acute inflammatory response to antigenic stimulus [PMID 17878334]
- Serpinb9 has protein binding; input Gzmb [PMID 15454490]
- Serpinb9 has serine-type endopeptidase inhibitor activity [PMID 17878334]
Other statements:
- Serpinb9 (located in cytoplasm) [PMID 16618603]